# pre-rRNA-processing protein TSR1
KEGG ortholog K14799
Symbol: TSR1

Functional classification
- KEGG Orthology (KO) > Brite Hierarchies > Protein families: genetic information processing > Ribosome biogenesis
- Ribosome biogenesis > Eukaryotic type > Pre-40S particles > Export and cytoplasmic maturation factors

Genes in model organisms
- Homo sapiens (human): TSR1
- Mus musculus (house mouse): Tsr1
- Drosophila melanogaster (fruit fly): Tsr1
- Caenorhabditis elegans (nematode): tag-151
- Saccharomyces cerevisiae (budding yeast): TSR1
- Arabidopsis thaliana (thale cress): AT1G42440
- Rattus norvegicus (rat): Tsr1
- Danio rerio (zebrafish): tsr1
- Schizosaccharomyces pombe (fission yeast): tsr1
- Oryza sativa japonica (Japanese rice): 4350322

References
- Carron C et al. Analysis of two human pre-ribosomal factors, bystin and hTsr1, highlights differences in evolution of ribosome biogenesis between yeast and mammals. Nucleic Acids Res 39:280-91 (2011) PMID:20805244
- Gelperin D et al. Bms1p, a novel GTP-binding protein, and the related Tsr1p are required for distinct steps of 40S ribosome biogenesis in yeast. RNA 7:1268-83 (2001) PMID:11565749
